# Minocycline Action Pathway (SMP0000292, PW000360)

Organism: Homo sapiens
Category: Metabolite Pathway / Drug Action

## Reactions and transport
1. Adenosine triphosphate => Adenosine monophosphate + Pyrophosphate

## Regulation
Inhibition (-): Bacterial Ribosome (rplS) [Cytoplasm]; Minocycline inhibits Bacterial Ribosome; Minocycline [Cytoplasm]

## Linked pathways
Minocycline inhibits Bacterial Ribosome

## Proteins
Bacterial Ribosome (rplS, P0A7K6)

## Metabolites
Adenosine monophosphate; Adenosine triphosphate; Minocycline; Pyrophosphate

## Description
Minocycline is the most acitve tetracycline antibiotic that can prevent tRNA binding to 30S ribosomal of bacteria by blocking the 30S ribosomal subunit. Its lipid-solublable property allows it can pass lipid bilayers of membrane directly. Minocycline can also pass the membrane through porin channels in bacterial membrane. Due to blocking of 30S ribosomal subunit, activity of bacterial protein synthesis will be inihibited which lead to inhitation of further growth and colonization of bacteria.